Polypeptide chain elongation in Maridesulfovibrio salexigens (strain ATCC 14822 / DSM 2638 / NCIMB 8403 / VKM B-1763) (Desulfovibrio salexigens)

Class: Protein biosynthesis

Member: Elongation factor P, gene efp (Desal_1895), UniProt C6BUE7
  Location: Cytoplasm
  Function: Involved in peptide bond synthesis. Stimulates efficient translation and peptide-bond synthesis on native or reconstituted 70S ribosomes in vitro. Probably functions indirectly by altering the affinity of the ribosome for aminoacyl-tRNA, thus increasing their reactivity as acceptors for peptidyl transferase.
  Evidence for the pathway: by sequence model
